MerR regulon
Sphingopyxis alaskensis RB2256, RegPrecise 3

Biological process: Mercury resistance
Effector: Mercury ion, (Hg2+)
Regulator family: MerR
Regulator locus tag: Sala_2435, Sala_1623
Regulog: MerR - Sphingomonadales
Regulator type: Transcription factor
Regulation mode: activator
Size: 2 genes in 2 operons
Method: comparative genomics reconstruction; positions are relative to the first gene's start codon

Regulated operons:
Operon grxC
  Site: ACTCCGTACCATGGTACGGATG at -35 (score 6)
  grxC (Sala_1624): Glutaredoxin
Operon grxC
  Site: ACTCCGTACTATGGTACGGAGC at -10 (score 6.5)
  grxC (Sala_2436): Glutaredoxin
